Mir379 (MGI:MGI:3619386)
Organism: Mus musculus
Type: Gene Ontology causal activity model

Annotated activities:
- Mir379 acts causally upstream of or within response to oxygen levels [PMID 18723672]
- Mir379 acts causally upstream of or within cellular response to amino acid stimulus (occurs in liver) [PMID 20548288]
- Mir379 acts causally upstream of or within cellular response to mechanical stimulus [PMID 25959411]
- Mir379 acts causally upstream of or within long-term synaptic potentiation [PMID 25858512]
- Mir379 acts causally upstream of or within cellular response to decreased oxygen levels [PMID 19147652]
- Mir379 acts causally upstream of or within cellular response to glucose stimulus [PMID 20417623]